MNXR131981: peptide deformylase

Reaction: N-Formyl-Phe-Ala-Ser (MNXM168559) + H2O (WATER) = Phe-Ala-Ser (MNXM168854) + formate (MNXM39)
Not balanced or not checked.
EC numbers: 3.5.1.88 (peptide deformylase)

The same reaction in each source database:
- SABIO-RK 13365: H2O + N-Formyl-Phe-Ala-Ser = Formate + Phe-Ala-Ser
